SynGO synapse annotation of Rock1
Organism: Rattus norvegicus
Type: Gene Ontology causal activity model
Rationale: Figure 1: Rock1 partially co-localizes with presynaptic marker synaptophysin in immunofluorescence stainings. The imaging resolution does not enable a more specific annotation than "synapse". From result section: "Double immunolabeling with antibodies against ROCKα and the motoneuronal marker SMI32 further confirmed that this isoform was expressed in HMN cell bodies (Fig. 1A, inset). Inspection of ROCKα immunostaining at higher magnification also revealed the presence of ROCKα-immunoreactive (ir) puncta-like structures in the HN, which in some cases colocalized with the synaptic marker syn (Fig. 1B). On the other hand, ROCKβ labeling consisted of punctate staining densely distributed throughout the nucleus (Fig. 1C), in some examples delineating neuron-like profiles, and around SMI32-identified HMNs (Fig. 1C, inset). ROCKβ-ir punctate also partially colocalized with syn (Fig. 1D). Our quantitative analysis revealed that 7.4 ± 0.9% (n = 65 HMNs) of syn-ir puncta apposed to the perikarya of HMNs showed ROCKβ-ir, whereas only 0.5 ± 0.2% (n = 55 HMNs) coexpressed ROCKα. These data suggest that ROCKα is the main isoform expressed in HMNs, whereas ROCKβ is the predominant isoform expressed in synaptic structures." Note; Rock1 = Rock beta, Rock2 = Rock alpha (see also PMID: 20803696, figure 1). Experimental description: Rock naming is somewhat confusing; Rock1 = Rock beta, Rock2 = Rock alpha. Etymology from PMID: 20803696 MYM: "Wistar rats of either sex were obtained from an authorized supplier" antibody: anti-ROCKβ (1:50; Santa Cruz Biotechnology)

Annotated activities:
1. activity of Rock1 [confocal microscopy, immunodetection assay: PMID 22219271]
   occurs in: synapse (part of brainstem) [PMID 22219271]

Gene products: Rock1